Pyruvate fermentation to lactate in Gallus gallus (Chicken)

Class: Fermentation

Sub-pathway: (S)-lactate from pyruvate
Step 1 of 1: L-lactate dehydrogenase A chain, gene LDHA, UniProt P00340, EC 1.1.1.27
  (S)-lactate + NAD(+) <=> pyruvate + NADH + H(+) [RHEA:23444]
  Location: Cytoplasm
  Function: Interconverts simultaneously and stereospecifically pyruvate and lactate with concomitant interconversion of NADH and NAD(+).
  Evidence for the pathway: by similarity
Step 1 of 1: L-lactate dehydrogenase B chain, gene LDHB, UniProt P00337, EC 1.1.1.27
  (S)-lactate + NAD(+) <=> pyruvate + NADH + H(+) [RHEA:23444]
  Location: Cytoplasm
  Evidence for the pathway: by similarity
